L-tryptophan biosynthesis in Mycobacterium leprae (strain Br4923)

Class: Amino-acid biosynthesis

Sub-pathway: L-tryptophan from chorismate
Step 2 of 5: Anthranilate phosphoribosyltransferase, gene trpD (MLBr00883), UniProt B8ZQM2, EC 2.4.2.18
  N-(5-phospho-beta-D-ribosyl)anthranilate + diphosphate = 5-phospho-alpha-D-ribose 1-diphosphate + anthranilate [RHEA:11768]
  Cofactors: Mg(2+)
  Function: Catalyzes the transfer of the phosphoribosyl group of 5-phosphorylribose-1-pyrophosphate (PRPP) to anthranilate to yield N-(5'-phosphoribosyl)-anthranilate (PRA).
  Evidence for the pathway: by sequence model
Step 4 of 5: Indole-3-glycerol phosphate synthase, gene trpC (MLBr01271), UniProt B8ZRB9, EC 4.1.1.48
  1-(2-carboxyphenylamino)-1-deoxy-D-ribulose 5-phosphate + H(+) = (1S,2R)-1-C-(indol-3-yl)glycerol 3-phosphate + CO2 + H2O [RHEA:23476]
  Evidence for the pathway: by sequence model
Step 5 of 5: Tryptophan synthase alpha chain, gene trpA (MLBr01273), UniProt B8ZRC1, EC 4.2.1.20
  (1S,2R)-1-C-(indol-3-yl)glycerol 3-phosphate + L-serine = D-glyceraldehyde 3-phosphate + L-tryptophan + H2O [RHEA:10532]
  Evidence for the pathway: by sequence model
